Equation: guanosine(2535) in 23S rRNA + S-adenosyl-L-methionine = N(1)-methylguanosine(2535) in 23S rRNA + S-adenosyl-L-homocysteine + H(+)
Participants:
- guanosine(2535) in 23S rRNA: GENERIC:10337; reactive part GMP residue (CHEBI:74269, position 2535)
- S-adenosyl-L-methionine [S-adenosyl-L-methionine zwitterion]: CHEBI:59789; formula C15H23N6O5S, charge 1; SMILES C[S+](CC[C@H]([NH3+])C(=O)[O-])C[C@H]1O[C@@H](n2cnc3c(N)ncnc32)[C@H](O)[C@@H]1O
- N(1)-methylguanosine(2535) in 23S rRNA: GENERIC:10338; reactive part N(1)-methylguanosine residue (CHEBI:73542, position 2535)
- S-adenosyl-L-homocysteine [S-adenosyl-L-homocysteine zwitterion]: CHEBI:57856; formula C14H20N6O5S, charge 0; SMILES Nc1ncnc2c1ncn2[C@@H]1O[C@H](CSCC[C@H]([NH3+])C(=O)[O-])[C@@H](O)[C@H]1O
- H(+) [hydron]: CHEBI:15378; formula H, charge 1; SMILES [H+]
Reaction SMILES (left to right): *O[C@H]1[C@@H](O)[C@H](N2C=NC3=C2N=C(N)NC3=O)O[C@@H]1COP(*)(=O)[O-].C[S+](CC[C@H]([NH3+])C(=O)[O-])C[C@H]1O[C@@H](N2C=NC3=C2N=CN=C3N)[C@H](O)[C@@H]1O>>*O[C@H]1[C@@H](O)[C@H](N2C=NC3=C2N=C(N)N(C)C3=O)O[C@@H]1COP(*)(=O)[O-].NC1=NC=NC2=C1N=CN2[C@@H]1O[C@H](CSCC[C@H]([NH3+])C(=O)[O-])[C@@H](O)[C@H]1O.[H+]
Status: approved, chemically balanced.

Enzymes curated in Swiss-Prot (1 proteins, 1 organisms):
- Streptomyces viridochromogenes: aviRa (Q9F5K5; experimental; PMID:12828631)

Literature: PMID:12742024, PMID:12828631

Enzyme classification: EC 2.1.1.209, 23S rRNA (guanine(2535)-N(1))-methyltransferase
Cross-references: MetaCyc RXN-12228
Rhea entry RHEA:43096.
